Cysteine Metabolism in Blattabacterium cuenoti
Subsystem of González-Domenech2012_MetabolicNetwork_iCG230 (BioModels MODEL1110130001), a genome-scale metabolic model of Blattabacterium cuenoti. It holds 3 reactions and 2 genes.

- H2O_H2O + Adenosine 3',5'-bisphosphate_C10H11N5O10P2 => AMP_C10H12N5O7P + Phosphate_HO4P in the cytosol. _3',5'-bisphosphate nucleotidase (EC 3.1.3.7), no gene assigned.
- Acetyl-CoA_C23H34N7O17P3S + L-Serine_C3H7NO3 <=> O-Acetyl-L-serine_C5H9NO4 + Coenzyme A_C21H32N7O16P3S in the cytosol. serine O-acetyltransferase (EC 2.3.1.30), encoded by BPLAN_362. PMID 19880743.
- O-Acetyl-L-serine_C5H9NO4 + Hydrogen sulfide_H2S => Acetate_C2H3O2 + L-Cysteine_C3H7NO2S + H+_H in the cytosol. cysteine synthase (EC 2.5.1.47, 2.5.1.65), encoded by BPLAN_361. PMID 19880743.